Participants:
- 1-hexadecanoyl-2-(9Z,12Z,15Z-octadecatrienoyl)-sn-glycero-3-phosphocholine [1-palmitoyl-2-[(9Z,12Z,15Z)-octadecatrienoyl]-sn-glycero-3-phosphocholine]: CHEBI:84789; formula C42H78NO8P, charge 0; SMILES CC/C=C\C/C=C\C/C=C\CCCCCCCC(=O)O[C@H](COC(=O)CCCCCCCCCCCCCCC)COP(=O)([O-])OCC[N+](C)(C)C
- cholesterol: CHEBI:16113; formula C27H46O, charge 0; SMILES CC(C)CCC[C@@H](C)[C@H]1CC[C@H]2[C@@H]3CC=C4C[C@@H](O)CC[C@]4(C)[C@H]3CC[C@]12C
- (9Z,12Z,15Z-octadecatrienoyl)-cholesterol [cholesteryl linolenate]: CHEBI:84341; formula C45H74O2, charge 0; SMILES CC/C=C\C/C=C\C/C=C\CCCCCCCC(=O)O[C@H]1CC[C@@]2(C)C(=CC[C@H]3[C@@H]4CC[C@H]([C@H](C)CCCC(C)C)[C@@]4(C)CC[C@@H]32)C1
- 1-hexadecanoyl-sn-glycero-3-phosphocholine: CHEBI:72998; formula C24H50NO7P, charge 0; SMILES CCCCCCCCCCCCCCCC(=O)OC[C@@H](O)COP(=O)([O-])OCC[N+](C)(C)C
Reaction SMILES (left to right): CC/C=C\C/C=C\C/C=C\CCCCCCCC(=O)O[C@H](COC(=O)CCCCCCCCCCCCCCC)COP(=O)([O-])OCC[N+](C)(C)C.[H][C@@]12C/C=C3/C[C@@H](O)CC[C@]3(C)[C@@]1([H])CC[C@@]1(C)[C@@]2([H])CC[C@]1([H])[C@H](C)CCCC(C)C>>[H][C@@]12C/C=C3/C[C@@H](OC(=O)CCCCCCC/C=C\C/C=C\C/C=C\CC)CC[C@]3(C)[C@@]1([H])CC[C@@]1(C)[C@@]2([H])CC[C@]1([H])[C@H](C)CCCC(C)C.CCCCCCCCCCCCCCCC(=O)OC[C@@H](O)COP(=O)([O-])OCC[N+](C)(C)C
Status: approved, chemically balanced.

Enzymes curated in Swiss-Prot (5 proteins, 5 organisms):
- Homo sapiens (Human): LCAT, Phosphatidylcholine-sterol acyltransferase (P04180; physiological direction left-to-right; experimental; PMID:14636062)
- Mus musculus (Mouse): Lcat, Phosphatidylcholine-sterol acyltransferase (P16301; physiological direction left-to-right; by similarity)
- Oryctolagus cuniculus (Rabbit): LCAT, Phosphatidylcholine-sterol acyltransferase (P53761; physiological direction left-to-right; by similarity)
- Rattus norvegicus (Rat): Lcat, Phosphatidylcholine-sterol acyltransferase (P18424; physiological direction left-to-right; by similarity)
- Sus scrofa (Pig): LCAT, Phosphatidylcholine-sterol acyltransferase (P30930; physiological direction left-to-right; by similarity)

Literature: PMID:14636062

These participants make up RHEA:53520: 1-hexadecanoyl-2-(9Z,12Z,15Z-octadecatrienoyl)-sn-glycero-3-phosphocholine + cholesterol = (9Z,12Z,15Z-octadecatrienoyl)-cholesterol + 1-hexadecanoyl-sn-glycero-3-phosphocholine
Gene Ontology function: GO:0004607 phosphatidylcholine-sterol O-acyltransferase activity
Specific form of: a 1-hexadecanoyl-2-acyl-sn-glycero-3-phosphocholine + cholesterol = a cholesterol ester + 1-hexadecanoyl-sn-glycero-3-phosphocholine (RHEA:53452)
